MNXR192838: glycine betaine--corrinoid protein Co-methyltransferase

Reaction: a [Co(I) glycine betaine-specific corrinoid protein] + H(+) + glycine betaine = a [methyl-Co(III) glycine betaine-specific corrinoid protein] + N,N-dimethylglycine
Mass and charge balanced.
Compounds:
- a [Co(I) glycine betaine-specific corrinoid protein] (MNXM1134242; metacycM:CoI-MtgC-Proteins), C54H79CoN14O9*2, charge 0, SMILES [*]N[C@@H](CC1=CNC=[N+]1[Co-4]123N4C5=C(C)C6=[N+]1C(=CC1=[N+]2C(=C(C)C2=[N+]3[C@@](C)([C@H]4[C@H](CC(N)=O)[C@@]5(C)CCC(=O)NC[C@@H](C)O)[C@@](C)(CC(N)=O)[C@@H]2CCC(N)=O)[C@@](C)(CC(N)=O)[C@@H]1CCC(N)=O)C(C)(C)[C@@H]6CCC(N)=O)C([*])=O
- H(+) (MNXM1; mnx:PROTON), H, charge 1, SMILES [H+]
- glycine betaine (MNXM289; chebi:17750), C5H11NO2, charge 0, SMILES C[N+](C)(C)CC(=O)[O-]
- a [methyl-Co(III) glycine betaine-specific corrinoid protein] (MNXM1134514; metacycM:Methylated-MtgC-Proteins), C55H82CoN14O9*2, charge 1, SMILES [*]N[C@@H](CC1=CNC=[N+]1[Co-3]123(C)N4C5=C(C)C6=[N+]1C(=CC1=[N+]2C(=C(C)C2=[N+]3[C@@](C)([C@H]4[C@H](CC(N)=O)[C@@]5(C)CCC(=O)NC[C@@H](C)O)[C@@](C)(CC(N)=O)[C@@H]2CCC(N)=O)[C@@](C)(CC(N)=O)[C@@H]1CCC(N)=O)C(C)(C)[C@@H]6CCC(N)=O)C([*])=O
- N,N-dimethylglycine (MNXM464; chebi:58251), C4H9NO2, charge 0, SMILES C[NH+](C)CC(=O)[O-]
EC numbers: 2.1.1.376 (glycine betaine--corrinoid protein Co-methyltransferase)

The same reaction in each source database:
- MetaCyc RXN-21056: glycine betaine + a [Co(I) glycine betaine-specific corrinoid protein] + H+ => a [methyl-Co(III) glycine betaine-specific corrinoid protein] + N,N-dimethylglycine
